Reaction: 2 formate + 2 NADP(+) + 2 4,4-dimethyl-5alpha-cholesta-8,14,24-trien-3beta-ol + 2 H2O = 3 O2 + 2 lanosterol + 2 NADPH
Not balanced or not checked.

The same reaction in each source database:
- ModelSEED: 2 NADPH + 3 O2 + 2 Lanosterol = 2 H2O + 2 NADP + 2 Formate + 4 H+ + 2 4,4-Dimethyl-5alpha-cholesta-8,14,24-trien-3beta-ol

Names: R_Lanosterol_NADPH_oxygen_oxidoreductase__14_methyl_cleaving_; R_Lanosterol_NADPH_oxygen_oxidoreductase_14_methyl_cleaving_; R_R05640_c

Source identifiers: ModelSEED rxn31477
MetaNetX MNXR179821
